A lipid-related gene of Danio rerio (LIPID MAPS Proteome Database).

GO function: heme binding (IEA)
Domains: Cytochrome b5-like heme/steroid binding domain

The entry described above is pgrmc1, progesterone receptor membrane component 1 (Danio rerio).